Osbpl2, oxysterol binding protein-like 2 (Rattus norvegicus)

Lipid-related gene in the LIPID MAPS Proteome Database (LMP013143). Gene ID 296461. UniProt Q5BK47.

Alternate names: oxysterol-binding protein-related protein 2;
Map Location: 3q43
Similarity: Belongs to the OSBP family
GO function: cholesterol binding (IEA)
GO process: lipid transport (IEA)
Domains: Oxysterol-binding protein; Oxysterol-binding protein, conserved site